Pathway figure: Molecular mechanism of antitumoral properties of 6‐shogaol
Paper: Review of the anticancer properties of 6‐shogaol: Mechanisms of action in cancer cells and future research opportunities. Gabriela Figueroa‐González, et al. Food Sci Nutr. 2024 Jul;12(7). PMC11266911, F2
Automatic matches of the figure's words to Homo sapiens gene names (unchecked): CCNB1, CDC25A, BAX, XIAP, IK, STAT3, CDH1, CDH2, CCND1, PCNA, CCND3, AKT1, AKT2, MTOR, NOTCH1, HES1

Caption: Molecular mechanism of antitumoral properties of 6‐shogaol. The anticancer activities of DIM (a) and I3C (b) involve the positive (↑) and/or negative (↓) regulation of protein expression and activities, inducing (→) or repressing (┤) cellular processes considered characteristics of cancer. Akt1, protein kinase B or PKB 1; Akt2, protein kinase B or PKB 2; ERK, extracellular signal‐regulated kinases; Hes1, hairy and enhancer of split‐1; HSP60, heat shock protein; IKK, inhibitor of nuclear factor kappa‐B kinase; IκBα, inhibitor of nuclear factor kappa‐B alpha; JNK, c‐Jun N‐terminal kinase; LC3, microtubule‐associated protein light chain 3; MMP‐2, metalloproteinase‐2; MMP‐9, metalloproteinase‐9; NF‐κB, nuclear factor kappa‐B; Notch, Notch signaling pathway; PI3K, phosphoinositide 3‐kinase; PUMA, p53 upregulated modulator of apoptosis; STAT3, signal transducer and activator of transcription 3; XIAP, X‐linked inhibitor of apoptosis protein. Created with BioRender.com (Accessed 5 May 2023)
